Glycolysis in Antithamnion sp. (Red alga)

Class: Carbohydrate degradation

Sub-pathway: pyruvate from D-glyceraldehyde 3-phosphate
Step 3 of 5: 2,3-bisphosphoglycerate-independent phosphoglycerate mutase, gene gpmI, UniProt Q06464, EC 5.4.2.12
  (2R)-2-phosphoglycerate = (2R)-3-phosphoglycerate [RHEA:15901]
  Cofactors: Mn(2+)
  Location: Plastid, chloroplast
  Evidence for the pathway: by sequence model
